capsule polysaccharide biosynthesis locus of Bacteroides fragilis (PUL0504)

Experimentally studied polysaccharide utilization locus (dbCAN-PUL).
Substrate: capsule polysaccharide
Direction: biosynthesis
Organism: Bacteroides fragilis
Genome: CR626927.1, 4346309-4359958
Loci: BF3682-BF3697
Evidence: sequence homology analysis, microscopy
PMID: 20829291
CAZyme families: GT2,GT2,GT2,GT11,GT0|GT10
Paper: Twenty-eight divergent polysaccharide loci specifying within- and amongst-strain capsule diversity in three strains of Bacteroides fragilis. 20829291, Microbiology (Reading). 2010 Nov;156(Pt 11):3255-3269. doi: 10.1099/mic.0.042978-0. Epub 2010 Sep 9.

Comparison of the complete genome sequence of Bacteroides fragilis 638R, originally isolated in the USA, was made with two previously sequenced strains isolated in the UK (NCTC 9343) and Japan (YCH46). The presence of 10 loci containing genes associated with polysaccharide (PS) biosynthesis, each including a putative Wzx flippase and Wzy polymerase, was confirmed in all three strains, despite a lack of cross-reactivity between NCTC 9343 and 638R surface PS-specific antibodies by immunolabelling and microscopy. Genomic comparisons revealed an exceptional level of PS biosynthesis locus diversity. Of the 10 divergent PS-associated loci apparent in each strain, none is similar between NCTC 9343 and 638R. YCH46 shares one locus with NCTC 9343, confirmed by mAb labelling, and a second different locus with 638R, making a total of 28 divergent PS biosynthesis loci amongst the three strains. The lack of expression of the phase-variable large capsule (LC) in strain 638R, observed in NCTC 9343, is likely to be due to a point mutation that generates a stop codon within a putative initiating glycosyltransferase, necessary for the expression of the LC in NCTC 9343. Other major sequence differences were observed to arise from different numbers and variety of inserted extra-chromosomal elements, in particular prophages. Extensive horizontal gene transfer has occurred within these strains, despite the presence of a significant number of divergent DNA restriction and modification systems that act to prevent acquisition of foreign DNA. The level of amongst-strain diversity in PS biosynthesis loci is unprecedented.

Genes in order:

BF9343_3582, 1-915 (-): transporter, TC 9.B.146.1.7
BF9343_3583, 1031-1927 (-)
BF9343_3584, 1924-2676 (-): CAZyme, GT2 + GT2_Glycos_transf_2
BF9343_3585, 2721-3554 (-): CAZyme, GT2 + GT2_Glycos_transf_2
BF9343_3586, 3583-4668 (-): transporter, TC 9.B.183.1.9
BF9343_3587, 4665-5651 (-): CAZyme, GT2 + GT2_Glycos_transf_2
BF9343_3588, 5648-6517 (-): CAZyme, GT11
BF9343_3589, 6551-7531 (-): CAZyme, GT0 + GT10
BF9343_3590, 7567-8199 (-)
BF9343_3591, 8219-9070 (-)
BF9343_3592, 9067-10599 (-)
BF9343_3593, 10619-10942 (-)
BF9343_3594, 10939-11670 (-)
BF9343_3595, 11673-12389 (-)
BF9343_3596, 12386-13018 (-)
BF9343_3597, 13030-13650 (-)